# lysoplasmalogen ethanolamine phosphohydrolase
KEGG reaction R07380

## Equation
1-(1-Alkenyl)-sn-glycero-3-phosphoethanolamine + H2O <=> 1-(1-Alkenyl)-sn-glycerol + Ethanolamine phosphate

## Compounds
- H2O (C00001, H2O)
- Ethanolamine phosphate (C00346, C2H8NO4P)
- 1-(1-Alkenyl)-sn-glycero-3-phosphoethanolamine (C04635, C7H15NO6PR)
- 1-(1-Alkenyl)-sn-glycerol (C15645, C5H9O3R)

## Substrate-product pairs
- 1-(1-Alkenyl)-sn-glycero-3-phosphoethanolamine / 1-(1-Alkenyl)-sn-glycerol (RC00017)
- Ethanolamine phosphate / 1-(1-Alkenyl)-sn-glycero-3-phosphoethanolamine (RC00425)

## Pathways
- Ether lipid metabolism (map00565)
- Metabolic pathways (map01100)

## Enzymes
- (EC 3.1.4.-)

## Orthologs
- ectonucleotide pyrophosphatase/phosphodiesterase family member 6 (ENPP6, K08743): human ENPP6

## Cross-references
- RHEA: 36202 36222
